Automatic matches of the figure's words to Homo sapiens gene names (unchecked): TLR2, TNF, PKIA

Caption: The role of miR-155 on virulent (green) and avirulent (yellow) Mycobacterium species infection in macrophage. Avirulent Mycobacterium species infection upregulates of miR-155 by triggering the TLR2/PI3K/PKCδ/MAPK signaling pathways then recruit of NF-κB and c-ETS to miR-155 promoter. miR-155 induces apoptosis of infected macrophage by targeting PKI-α 3′UTR thus increases PKA signaling and finally activates of apoptotic effectors, caspase-3, cytochrome c translocation. miR-155 also increases TNF production by increasing TNF mRNA stability. To meet this role, miR-155 directly targeting SHIP1 3′UTR, a negative regulator of the PI3K/Akt pathway, a pathway involves in TNF biosynthesis and enhances MK2 phosphorylation which is a key molecule for TNF mRNA stability. Conflict results come from virulent Mycobacterium infections. Infection in murine macrophage induces miR-155 expression then attenuates the SHIP1 and Bach1 expressions therefore promote mycobacterium dormancy and survival in macrophages. Moreover, upregulation of miR-155 inhibits the expression IL-6 and cyclooxygenase-2. However, virulent Mycobacterium infection in human macrophage downregulates miR-155. Briefly, this condition decrease TNF production by decreasing TNF mRNA half time and decreases PI3K/Akt pathway. Abbreviation. 3′UTR: 3′ -untranslated region, Cox-2: cyclooxygenase-2, CREB: cyclic AMP response element binding protein, MAPK: mitogen-activated protein kinase, MK2: MAPK activated protein kinase 2, MSK1: mitogen and stress-activated protein kinase-1, NF-κB: nuclear factor κ beta, PI3K: phosphatidylinositol 3-kinase, PKCδ: protein kinase Cδ, PKI-α: protein kinase inhibitor alpha, SHIP1: SH2-containing inositol 5-phosphatase, TLR: Toll-like receptor. (For interpretation of the references to color in this figure legend, the reader is referred to the web version of this article.)
Paper: The roles of microRNAs on tuberculosis infection: Meaning or myth?. Harapan Harapan, et al. Tuberculosis (Edinb). ;93(6):596-605. PMC4889429, Figure 2
Pathway figure: MiR-155 on virulent (green) and avirulent (yellow) Mycobacterium species infection in macrophage
